Reaction: 2 a reduced ferredoxin [iron-sulfur] cluster (MNXM169) + 2 H(+) (MNXM1) + 17alpha,21-dihydroxypregnenolone (MNXM3796) + O2 (MNXM735438) = 2 an oxidized ferredoxin [iron-sulfur] cluster (MNXM178) + 11beta,17alpha,21-trihydroxypregnenolone (MNXM33191) + H2O (WATER)
Mass and charge balanced.
Compounds:
- a reduced ferredoxin [iron-sulfur] cluster (MNXM169; metacycM:Reduced-ferredoxins), Fe2S2*8, charge 1, SMILES [*][*][Fe+2]1([*][*])[S-2][Fe+3]([*][*])([*][*])[S-2]1
- H(+) (MNXM1; mnx:PROTON), H, charge 1, SMILES [H+]
- 17alpha,21-dihydroxypregnenolone (MNXM3796; chebi:27832), C21H32O4, charge 0, SMILES C[C@]12CC[C@H](O)CC1=CC[C@@H]1[C@@H]2CC[C@@]2(C)[C@H]1CC[C@]2(O)C(=O)CO
- O2 (MNXM735438; chebi:15379), O2, charge 0, SMILES O=O
- an oxidized ferredoxin [iron-sulfur] cluster (MNXM178; metacycM:Oxidized-ferredoxins), Fe2S2*8, charge 2, SMILES [*][*][Fe+3]1([*][*])[S-2][Fe+3]([*][*])([*][*])[S-2]1
- 11beta,17alpha,21-trihydroxypregnenolone (MNXM33191; chebi:27783), C21H32O5, charge 0, SMILES C[C@]12CC[C@H](O)CC1=CC[C@@H]1[C@@H]2[C@@H](O)C[C@@]2(C)[C@H]1CC[C@]2(O)C(=O)CO
- H2O (WATER; mnx:WATER), H2O, charge 0, SMILES [H]O[H]

The same reaction in each source database:
- KEGG: 17alpha,21-Dihydroxypregnenolone + 2 Reduced ferredoxin + Oxygen + 2 H+ <=> 11beta,17alpha,21-Trihydroxypregnenolone + 2 Oxidized ferredoxin + H2O

Names: 17alpha,21-dihydroxypregnenolone:oxygen oxidoreductase (11-hydroxylating); steroid 11beta-monooxygenase
EC numbers: 1.14.15.4 (steroid 11beta-monooxygenase)
Source identifiers: KEGG R04850
MetaNetX MNXR109164
